Organism: Mus musculus
Source: CORUM 5.0

Subunits:
- Ceacam1
- Syk
- Tlr4

Complex: Ceacam1-2L-Syk-Tlr4 complex